A KEGG ortholog group

Name of this ortholog: MFS transporter, V-BAAT family, vacuolar basic amino acid transporter 1/2/4
KEGG ortholog K28669
Symbol: VBA1_2_4
